Gene list: JURGEN_LED6_ROOT-CAP_ROOT_UP
Species: Arabidopsis thaliana
Database: PlantGSEA
Description: LED 6 (up; root cap only) in root tissue cluster (Arabidopsis) (TableS4 PubmedID:15918878)

Different stages of vascular and interfascicular fiber differentiation can be identified along the axis of bolting stems in Arabidopsis. To gain insights into the metabolic, developmental, and regulatory events that control this pattern, we applied global transcript profiling employing an Arabidopsis full-genome longmer microarray. More than 5000 genes were differentially expressed, among which more than 3000 changed more than twofold, and were placed into eight expression clusters based on polynomial regression models. Within these, 182 upregulated transcription factors represent candiDate regulators of fiber development. A subset of these candiDates has been associated with fiber development and/or secondary wall formation and lignification in the literature, making them targets for functional studies and comparative genomic analyses with woody plants. Analysis of differentially expressed phenylpropanoid genes identified a set known to be involved in lignin biosynthesis. These were used to anchor co-expression analyses that allowed us to identify candiDate genes encoding proteins involved in monolignol transport and monolignol dehydrogenation and polymerization. Similar analyses revealed candiDate genes encoding enzymes that catalyze missing links in the shikimate pathway, namely arogenate dehydrogenase and prephenate aminotransferase
Authors: Liming Lai and Xijin Ge
Collection: Literature

Genes (32):
AT5G03510, DOF1, MYB2, WRKY25, HSF A4A, WRKY33, WRKY14, AT2G34140, ERD6, WRKY6, WRKY45, WRKY30, WRKY15, PERK9, HB6, BZS1, MYB51, TGA7, ZFN2, BBX31, SCL13, SCL1, AT3G52800, WRKY36, AT5G01380,
ERF4, ERF5, RAP2.4, AT2G47890, WRKY65, AT3G07340, AT5G01960
